Viridiplantae: enzymatic reactions outside pathways, EC 2.7 (part 1 of 2)

Source: PlantCyc

Reactions (part 1 of 2):
- ATP + 5-(2-hydroxyethyl)-4-methylthiazole => H+ + ADP + 4-methyl-5-(2-phosphooxyethyl)thiazole (EC 2.7.1.50; THIAZOLSYN3-RXN)
   enzyme: hydroxyethylthiazole kinase [Arabidopsis thaliana], encoded by AT3G24030
   enzyme: thiazole kinae [Zea mays], encoded by Zm00001d009264
- an α-D-glucan + H2O + ATP => [6-O-phospho-α-glucan] + AMP + phosphate + 2 H+ (EC 2.7.9.4; 2.7.9.4-RXN)
   enzyme: α-glucan, water dikinase [Arabidopsis thaliana], encoded by GWD (AT1G10760); evidence: PMID 19325165, 18419779, 11487701. Note: GWD (glucan, water dikinase) is a monomeric protein found in the plastid that plays a crucial role in starch degradation. By phosphorylating the hydroxyl group on the C6 carbon of glucosyl residues in starch, GWD appears to cause structural changes in starch that put it in a transition state where the phosphoglucan chains become less ordered, though they are still insoluble. These glucans can then served as good substrates for the downstream enzyme PWD that promotes solubilization of the starch [PMID 15618411, 18419779, 19325165]. In in vitro experiments, GWD shows a preference for the model substrate crystalline maltodextrin, and has a specific activty of 56.3 +/- 4 nmol phosphate incorporated mg^-1 protein min^-1 with it. Crystalline maltodextrin adopts a B-type allomorph, also found in the starch of Arabidopsis leaves, potato leaves, and potato tubers, and starch in these tissues can be acted on by GWD, but the level of activity is significantly reduced. The next highest level of activity, measured for Arabidopsis leaves that lack functional GWD, is only 11.2 +/- 1.4 nmol phosphate incorporated mg^-1 protein min^-1. Within glucan chains, this enzymes seems to prefer phosphorylating the hydroxyl group on the C6 carbon of glucose [PMID 11487701, 16914145]. Analysis of the products formed by incubation of GWD with crystalline maltodextrin indicate it can form mono-, di-, and triphosphate glucan chains with degrees of polymerization ranging from 10-37 residues. GWD activity in vivo is expected to be high during the night when transitory starch reserves created during photosynthesis in the leaf are broken down to form usable sugars, such as sucrose. Consistent with this model, there is evidence that GWD mRNA levels peak at the end of the light period, however, there is no evidence that the GWD protein levels change throughout the day. The biological activity of this enzyme in vivo is supported by the phenotype of the sex1 GWD mutants that have reduced levels of glucose-6-phosphate in their starch. The elevated level of overall starch in these mutants highlights the importance of GWD for starch degradation.
- a 6-phosphogluco-maltodextrin + n ATP + n H2O => a poly-6-phosphogluco-maltodextrin + n AMP + n phosphate (EC 2.7.9.5; RXN-12202)
   enzyme: phosphoglucan, water dikinase [Arabidopsis thaliana], encoded by GWD (AT1G10760); evidence: PMID 19325165, 18419779, 11487701. Note: GWD (glucan, water dikinase) is a monomeric protein found in the plastid that plays a crucial role in starch degradation. By phosphorylating the hydroxyl group on the C6 carbon of glucosyl residues in starch, GWD appears to cause structural changes in starch that put it in a transition state where the phosphoglucan chains become less ordered, though they are still insoluble. These glucans can then served as good substrates for the downstream enzyme PWD that promotes solubilization of the starch [PMID 15618411, 18419779, 19325165]. In in vitro experiments, GWD shows a preference for the model substrate crystalline maltodextrin, and has a specific activty of 56.3 +/- 4 nmol phosphate incorporated mg^-1 protein min^-1 with it. Crystalline maltodextrin adopts a B-type allomorph, also found in the starch of Arabidopsis leaves, potato leaves, and potato tubers, and starch in these tissues can be acted on by GWD, but the level of activity is significantly reduced. The next highest level of activity, measured for Arabidopsis leaves that lack functional GWD, is only 11.2 +/- 1.4 nmol phosphate incorporated mg^-1 protein min^-1. Within glucan chains, this enzymes seems to prefer phosphorylating the hydroxyl group on the C6 carbon of glucose [PMID 11487701, 16914145]. Analysis of the products formed by incubation of GWD with crystalline maltodextrin indicate it can form mono-, di-, and triphosphate glucan chains with degrees of polymerization ranging from 10-37 residues. GWD activity in vivo is expected to be high during the night when transitory starch reserves created during photosynthesis in the leaf are broken down to form usable sugars, such as sucrose. Consistent with this model, there is evidence that GWD mRNA levels peak at the end of the light period, however, there is no evidence that the GWD protein levels change throughout the day. The biological activity of this enzyme in vivo is supported by the phenotype of the sex1 GWD mutants that have reduced levels of glucose-6-phosphate in their starch. The elevated level of overall starch in these mutants highlights the importance of GWD for starch degradation.
- CTP + bisoleoyl phosphatidate + H+ <=> CDP-1-18:1(9Z)-2-18:1(9Z)-glycerol + pyrophosphate (EC 2.7.7.41; RXNQT-4387)
   enzyme: dioleoyl phosphatidate cytidylyltransferase [Arabidopsis thaliana], encoded by CDS4 (AT2G45150); located in plastid membrane, plastid
- CDP-1,2-dipalmitoylglycerol + sn-glycerol 3-phosphate <=> CMP + phosphatidylglycerolphosphate (1,2-di-palmitoyl) + H+ (EC 2.7.8.5; RXNQT-4393)
   enzyme: CDP-1-palmitoyl-2-palmitoyl-glycerol glycerol-3-phosphate 3-phosphatidyltransferase [Arabidopsis thaliana], encoded by AT2G39290; located in chloroplast, mitochondrion; evidence: PMID 12609031, 11741606, 12068104, 12514242. Note: The enzyme activity of pgs1 encoded phosphatidylglycerolphosphate synthase in Arabidopsis was demonstrated by expression and assay in E.coli. Two additional isoforms of phosphatidylglycerolphosphate synthase exist in Arabidopsis based on a sequence blast (At3g55030 and At4g04870). These two isoforms may be responsible for the biosynthesis of phosphatidylglycerol in mitochondria and the endoplasmic reticulum. In plant cells, phosphatidylglycerolphosphate synthase (PGPS) is located in mitochondria, plastids, and ER. Two PGPS have been characterized from Arabidopsis, PGPS1 and PGPS2. PGPS1 is dual-targeted to mitochondria and plastids, whereas PGPS2 is mainly found in the microsome fraction. Nonetheless, the two isozymes have similar properties. Both have a pH optimum of 8.5, a requirement for divalent cation, and very similar Kms for substrates in the micromolar range. Triton X-100 stimulates enzyme activity for both isozymes. The two isozymes are more active with CDP-dipalmitoylglycerol than with CDP-dioleoylglycerol. A study of the PGPS1 gene mutant, pgp1, indicates that the chloroplast- and mitocondion-targeted PGPS1 is indispensable for providing phosphatidylglycerol for chloroplasts, but is redundant for mitochondria. The authors concluded that phosphatidylglycerol, a precursor of cardiolipin, could be imported from ER to mitochondria.
   enzyme: 1-16:0-2-16:0-phosphatidylglycerolphosphate synthase [Arabidopsis thaliana], encoded by pgps2 (AT3G55030); evidence: PMID 12609031, 11741606. Note: In plant cells, phosphatidylglycerolphosphate synthase (PGPS) is located in mitochondria, plastids, and ER. Two PGPS have been characterized from Arabidopsis, PGPS1 and PGPS2. PGPS1 is dual-targeted to mitochondria and plastids, whereas PGPS2 is mainly found in the microsome fraction. Nonetheless, the two isozymes have similar properties. Both have a pH optimum of 8.5, a requirement for divalent cation, and very similar Kms for substrates in the micromolar range. Triton X-100 stimulates enzyme activity for both isozymes. The two isozymes are more active with CDP-dipalmitoylglycerol than with CDP-dioleoylglycerol.
- adenosine 5'-phosphosulfate + phosphate => sulfate + H+ + ADP (EC 2.7.7.5; SULFATE-ADENYLYLTRANSFERASE-ADP-RXN)
   enzyme: adenylylsulfate:phosophate adenylyltransferase [Arabidopsis thaliana], gene not recorded (protein adenylylsulfate sulfohydrolase / adenylylsulfate:phosophate adenylyltransferase); located in peroxisome; evidence: PMID 19896942. Note: The HINT4 protein, a member of the histidine triad (HIT) superfamily, has an unexpected bifunctional capability in vitro. The purified enzyme has adenylylsulfate sulfohydrolase activity (E.C. 3.6.2.1) and ADP-sulfurylase activity (E.C. 2.7.7.5). The latter is activated at low pH (4.2), whereas the enzyme acts almost exclusively as a sulfohydrolase at high pH (8.2). The enzyme can exert its phosphorylase and hydrolase activities on a range of related substrates in vitro, but it acts best with APS (adenosine 5'-phsophosulfate). In addition, several compounds and ions were shown to have no effect on these enzymatic activities, including MgCl2, DTT, EDTA, NaF, imidazole, K+, Na+, and NH4+. This protein appears to function as a homodimer. To date, the biological relevance of the two enzymatic activities associated with HIT4 in vitro has not been studied in vivo.
- GDP-α-D-glucose + phosphate <=> α-D-glucopyranose 1-phosphate + GDP + H+ (EC 2.7.7.69, 2.7.7.78; RXN-12486)
   enzyme: GDP-D-glucose phosphorylase [Arabidopsis thaliana], encoded by VTC5 (AT5G55120), VTC2 (AT4G26850); evidence: PMID 17877701. Note: Two genes, VTC2 and VTC5, in the Arabidopsis genome encode the GDP-L-galactose phosphorylase enzyme for ascorbate biosynthesis. VTC5 is generally expressed at a 100- to 1000-fold lower level than VTC2. VTC5 knockout mutants retain 80% of the wild-type ascorbate level suggesting VTC2 is the major isozyme. Double mutants of VTC2 VTC5 show growth arrest upon germination indicating that both enzymes are necessary for ascorbate biosynthesis.
- (2E,6E)-farnesol + ATP => H+ + (2E,6E)-farnesyl phosphate + ADP (EC 2.7.1.216; RXN-12304)
   enzyme: farnesol kinase [Arabidopsis thaliana], encoded by AT5G58560; evidence: PMID 21395888, 17425716. Note: FOLK is a farnesol kinase that can also act on geraniol and geranylgeraniol. This enzyme might play a role in protecting Arabidopsis cells from a toxic build-up of several intermediates produced during the removal and recycling of farnesylated compounds from farnesylated proteins. Experiments performed using membranes from Arabidopsis demonstrate that the enzyme responsible for producing (2E,6E)-farnesyl phosphate (FP) can accept ATP, CTP, GTP, or UTP. FOLK appears to be the sole enzyme responsible for this activity in Arabidopsis thaliana because folk mutants that do not express the gene have no measurable farnesol kinase activity. Expression of this enzyme in yeast also led to the production of FP, however, the nucleotide preference of the enzyme could not be determined in that experimental system. There was no indication that FOLK phosphorylated FP to produce (2E,6E)-farnesyl phosphate in yeast. These results, in combination with the work done using Arabidopsis membrane fractions, indicate that a separate CTP-dependent enzyme likely acts as the FP kinase in Arabidopsis thaliana. Interestingly, the phenotype of folk mutants reveals that they may play a role in abscisic acid signaling and carpel formation in Arabidopsis thaliana.
- geranylgeraniol + ATP => H+ + all-trans-geranyl-geranyl monophosphate + ADP (EC 2.7.1.216; RXN-12325)
   enzyme: geranylgeraniol kinase [Arabidopsis thaliana], encoded by AT5G58560; evidence: PMID 21395888, 17425716. Note: FOLK is a farnesol kinase that can also act on geraniol and geranylgeraniol. This enzyme might play a role in protecting Arabidopsis cells from a toxic build-up of several intermediates produced during the removal and recycling of farnesylated compounds from farnesylated proteins. Experiments performed using membranes from Arabidopsis demonstrate that the enzyme responsible for producing (2E,6E)-farnesyl phosphate (FP) can accept ATP, CTP, GTP, or UTP. FOLK appears to be the sole enzyme responsible for this activity in Arabidopsis thaliana because folk mutants that do not express the gene have no measurable farnesol kinase activity. Expression of this enzyme in yeast also led to the production of FP, however, the nucleotide preference of the enzyme could not be determined in that experimental system. There was no indication that FOLK phosphorylated FP to produce (2E,6E)-farnesyl phosphate in yeast. These results, in combination with the work done using Arabidopsis membrane fractions, indicate that a separate CTP-dependent enzyme likely acts as the FP kinase in Arabidopsis thaliana. Interestingly, the phenotype of folk mutants reveals that they may play a role in abscisic acid signaling and carpel formation in Arabidopsis thaliana.
- CTP + dipalmitoyl phosphatidate + H+ <=> CDP-1,2-dipalmitoylglycerol + pyrophosphate (EC 2.7.7.41; RXNQT-4386)
   enzyme: dipalmitoyl phosphatidate cytidylyltransferase [Arabidopsis thaliana], encoded by CDS5 (AT3G60620), CDS4 (AT2G45150); located in plastid membrane, plastid
- 2 UTP + N-acetyl-α-D-galactosamine 1-phosphate <=> 2 pyrophosphate + 2 UDP-N-acetyl-D-galactosamine (EC 2.7.7; RXNQT-4377)
   enzyme: N-acetylgalactosamine-1-phosphate uridylyltransferase [Arabidopsis thaliana], encoded by AT2G35020; evidence: PMID 20557289. Note: UDP-N-acetylglucosamine (UDP-GlcNAc) is an essential precursor for glycoprotein and glycolipid biosynthesis in plants and it can also serve as a regulatory modification on signaling proteins. This enzyme, GlcNAc1pUT2, is capable of synthesizing UDP-N-acetyl-α-D-glucosamine (UDP-GlcNAc) from UTP and N-acetyl-α-D-glucosamine 1-phosphate in vitro. It can also catalyze the reverse reaction using UDP-GlcNAc and the less common 4-epimer, UDP-N-acetyl-D-galactosamine (UDP-GalNAc). In addition, unlike the related protein GlcNAc1pUT1, this enzyme can also act on α-D-glucopyranose 1-phosphate.
   enzyme: N-acetylgalactosamine-1-phosphate uridylyltransferase [Arabidopsis thaliana], encoded by AT1G31070; evidence: PMID 20557289. Note: UDP-N-acetylglucosamine (UDP-GlcNAc) is an essential precursor for glycoprotein and glycolipid biosynthesis in plants and it can also serve as a regulatory modification on signaling protein. This enzyme, GlcNAc1pUT1, is capable of synthesizing UDP-N-acetyl-α-D-glucosamine (UDP-GlcNAc) from UTP and N-acetyl-α-D-glucosamine 1-phosphate in vitro. It can also catalyze the reverse reaction using UDP-GlcNAc and the less common 4-epimer, UDP-N-acetyl-D-galactosamine (UDP-GalNAc). The enzyme requires divalent cations, such as Mg2+ or Mn2+ to be active, but cannot utilize Ca2+. The enzyme maintains GlcNAc1pUT activity across a wide range of pH values and temperatures, but, shows optimum activity at a pH 7.6-8.0 and a temperature of 30-37 °C. The enzyme appeared to be quite specific and did not show activity in vitro with several other nucleotide triphosphates or other sugar-1-phosphates.
- UTP + a sugar 1-phosphate + H+ <=> pyrophosphate + a UDP-sugar (EC 2.7.7.64; 2.7.7.64-RXN)
   enzyme: UDP-galactose/glucose pyrophosphorylase [Cucumis melo], encoded by UGGPase. Note: A cDNA clone was isolated from fruits of melon. The cDNA was recombinantly expressed in E.coli, purified and characterized. The cDNA encodes a gene UGGPase. Gene expression studies shows the enzyme to be activie in young fruits tissues. This enzyme can utilize both Glc-1-P and Gal-1-P as substrate to synthesize the respective nucleotide sugars.
- ATP + [6-O-phospho-α-glucan] + H2O => 3-O-phospho-[6-O-phospho-α-glucan] + AMP + phosphate + 2 H+ (EC 2.7.9.5; 2.7.9.5-RXN)
   enzyme: phosphoglucan, water dikinase [Arabidopsis thaliana], encoded by PWD (AT5G26570); evidence: PMID 19325165, 18419779, 15618411, 15686522, 11487701. Note: PWD (phosphoglucan, water dikinase) is a plastidial enzyme that plays a crucial role in starch degradation. By phosphorylating the hydroxyl group on the C3 carbon of glucosyl residues in 6-phosphogluco-starch, PWD appears to promote starch solubilization. In in vitro experiments, PWD only acts on the model substrate crystalline maltodextrin after this glucan has been pre-phosphorylated by GWD. For this presumed slightly disorderd crystalline poly-6-phosphogluco maltodextrin substrate, PWD has a specific activty of 2 nmol phosphate incorporated mg^-1 protein min^-1. Crystalline maltodextrin adopts a B-type allomorph, also found in the starch of Arabidopsis leaves, potato leaves, potato tubers, and amylose extender maize kernals and it is presumed that PWD will act on these starches after they have been acted on by a glucan, water dikinase like GWD [PMID 19325165, 18419779]. Within glucan chains, this enzymes seems to prefer phosphorylating the hydroxyl group on the C3 carbon of glucose [PMID 16914145, 15618411, 15686522]. PWD mRNA is expressed throughout the plant. PWD activity in vivo is expected to be high during the night when transitory starch reserves created during photosynthesis in the leaf are broken down to form usable sugars, such as sucrose. Consistent with this model, there is evidence that both PWD and GWD mRNA levels peak at the end of the light period, however, there is no evidence that the GWD protein levels change throughout the day and it is not clear whether PWD protein levels fluctuate diurnally. The biological activity of this enzyme in vivo is supported by the phenotype of plants with downregulated PWD activity that have an overall elevation in the level of starch, but a reduced level of glucose-3-phosphate in their starch [PMID 15686522, 15618411].
